Organism: Corynebacterium urealyticum DSM 7109
Source: RegPrecise 3
Regulator type: Transcription factor
Regulation mode: activator
Size: 5 genes in 4 operons
Method: comparative genomics reconstruction; positions are relative to the first gene's start codon

Regulated operons:
- clpC. Site: GTTCGCTAGGGGCGTAC at -202 (score 5.4). Genes: clpC (cur_1684): Clp protease.
- ylbL. Site: GTGTGCTGTGAGCGAAC at -127 (score 4.5). Genes: ylbL (cur_0510): Lon-like protease with PDZ domain.
- cg0892. Site: GTTCGCTCACAGCACAC at 24 (score 5.2). Genes: cg0892 (cur_0509): Conserved hypothetical protein.
- clpP1-clpP2. Site: GTGCGCTTAAAGCGAAC at -102 (score 5.1). Genes: clpP1 (cur_1380): Clp protease (subunit 1); clpP2 (cur_1379): Clp protease (subunit 2).

Regulon: ClgR regulon
Biological process: Proteolysis
Effector: DNA damage
Regulator family: XRE
Regulator locus tag: cur_0868
Regulog: ClgR - Corynebacteriaceae
